hsa-miR-17-5p
Homo sapiens, DIANA-TarBase

Experimentally supported targets (583):
LMTK2, EZH1, WASF2, PDIA4, PRNP, ARPC1A, TXNIP, RRM2, GRAMD1A, SH2B3, PPP1R13L, EPAS1, GDI2, ARL1, CCDC71L, CCDC137, PRKAR1A, LAMTOR5, DYRK3, TPP1, SEMA7A, MAST4, DLC1, LRCH3, IER3,
SURF4, ZBTB7A, CARD6, CHD4, ROBO4, DSTN, ZCCHC2, SS18, TUBB4B, DNPH1, PHLDA1, TBC1D2B, PKD2, EEF1G, ARFGAP1, ATP2A2, FRMD4A, RYBP, SND1, MIDN, LMBR1, PRXL2C, ENPP5, NLK, TMEM127,
PTPN4, SQLE, SCAP, KAT2B, YOD1, DST, REEP3, PFKM, PDLIM5, CRIM1, LZIC, DUSP14, GNAS, NFIC, KDM4B, CROT, CIC, SPTY2D1, PGBD4, PREX1, AFF1, RUFY2, FAM43A, IRF1, STK38,
ANKRD11, PDXK, MTOR, UBE2W, ETS1, TNRC6B, FOXO1, ARL9, METTL21A, MYH10, SIPA1L1, AQR, FHL2, TCF20, HYCC2, NPIPA7, CNOT12, WDR82, RTL10, CAD, RNF213, GNAQ, FBXW7, SYMPK, TPM1,
AKTIP, HSPG2, EIF3H, MED12, ESYT1, KANSL1, ADAM15, FANCA, JAK1, PPP1R12B, MKNK2, HSBP1, ZNF800, GIGYF1, MGAT2, LAMTOR1, BNIP2, ATXN2L, E2F1, PPP6C, PXN, RPS6KA2, PPP1R15B, EIF4G2, ULK1,
ZMYM5, RPS11, KLF3, ARL4A, AP1B1, RASA2, GSPT1, PSD3, RASD1, MAST2, RNASE1, ZNF827, HERC2, KIF3C, NMD3, SAE1, NUCKS1, CSRNP3, TAOK3, TSPAN14, CRISPLD2, MAN2B1, ACSL4, TCN2, PPP2R1A,
DYNC1H1, ZFYVE26, KCMF1, LRP1, BLOC1S5-TXNDC5, TJP2, NUFIP2, KLHL28, PRRX1, EIF3I, CNEP1R1, SGTB, MAP3K11, RTN3, TACC1, DHCR24, ERI3, IPO7, SH3RF1, ERBIN, LSM14B, DNAJC14, KDM4C, DCTN1, ATP6V0E1,
KBTBD8, DIS3L, NRP2, RASA1, EEF1A1, TGM2, GBF1, ARHGEF2, EIF5, MEX3A, ZNF500, SCAMP2, CSNK1A1, FNDC3B, MAP3K8, ZNFX1, TNFRSF10B, LTBP1, MUC21, RBM5, ZNF490, NAA15, APP, PUM2, NSFL1C,
SASH1, AGFG2, PCYT1A, PFKP, CUL5, ACOT7, PIP4K2A, NR2F2, RANGRF, FBLN7, DICER1, ZNF337, MACF1, EXOC4, MICAL1, NIPBL, PRDX6, DNAJC27, MAF1, CCNG2, FLRT2, PKD1, RCHY1, BCL2L1, MKI67,
ADAM9, NHLRC3, TLCD4, MOB1A, RABGGTB, RAPGEF1, NDUFS2, CRK, LRCH1, RPL10A, MAT2A, PANK2, ZNF81, RABIF, BCAR1, ZNF792, KDM6B, MRPL21, PITRM1, BBS10, CLIP1, FAM167A, PRRC2A, MMP14, STK11,
GGNBP2, XPO6, CAB39, NR2C2, DAPK1, PARVB, TMEM181, RASSF3, NCOA3, RNH1, CNP, ZMPSTE24, RAB22A, VEGFA, SMARCD1, MTMR3, TEFM, OGT, PSMD4, SMAD5, PGM1, IFNAR2, EIF4G3, SGMS1, KPNA2,
ZBTB18, ZFP91, ANP32B, YLPM1, CXCL8, NCOA1, ZNF880, NFIB, PCDH1, MATR3, BLM, DUSP4, AAK1, DUSP2, SLC2A3, WDR43, MICAL2, CWF19L1, USP3, TULP3, ARPC4, KTI12, BMPR2, TRIM8, RPL19,
YPEL3, AP1M1, HNRNPDL, SFT2D2, HOXA9, ETS2, RAB12, IMPDH1, RTCA, ANKIB1, PRMT2IP, NUP58, FRMPD4, SH3PXD2A, CYFIP2, ZBTB33, TMEM219, GNAI3, HBP1, DNAJC13, PABPC4, ATG16L1, ZDHHC20, EGLN3, SOCS1,
KPNA3, DIAPH1, CYBRD1, PI4KB, ATXN1, PIK3R1, GNPTAB, MSI2, SF3B3, HUWE1, ABL2, RBP1, MAP3K2, CRTC2, DCAF10, CASP10, NIPA1, MTRFR, ERAP1, DCHS1, IRF9, SNX9, TAGAP, ECHS1, SMU1,
CCN2, TRIO, ZC3H12C, MAPK9, GRB10, GLO1, CS, BEND4, MYC, TSPAN17, PSMA1, TRIP13, FLI1, PCBP1, TMOD3, LAPTM4A, NEMF, RAC1, DCBLD2, SETD7, RAB1A, JOSD1, UNC119B, RCAN1, ZBTB4,
SNX33, VHL, MOB3A, MAP3K9, HIPK1, BMAL2, STK17A, TAL1, ANKRD52, ADNP2, FLAD1, PCDHGB6, ACTB, CDKN1A, FAM222B, TRIM14, LPXN, LTBR, DAZAP2, BCDIN3D, RUFY3, DCTN5, CBX5, DMXL1, RANBP9,
KCNC4, GGA3, BTN3A1, CLTC, PPP6R1, PRSS23, CPSF1, WDR37, VASH1, ATP6AP1, EXOC1, ATG9A, WAC, CACUL1, ATP9A, ADAR, NAPB, RHOC, SPG7, INTS10, RNF167, NOL9, GZF1, IPO5, LRP6,
BYSL, SLC48A1, NRP1, KLHL18, ZNF592, SCD, TRAPPC2, RLIM, RAB5B, WEE1, SLIT2, POGK, TTC9, ADISSP, FRS2, RMDN3, PFN2, PLTP, RHOA, PBXIP1, FZD4, LRIG1, LARP1, SLC16A2, EIF2S1,
NISCH, PRPF8, SPART, LARP4B, MYL12A, SLC30A1, RUNX3, RFC1, CDC42BPB, PGK1, SOD2, PTPRK, KDM2A, PCDH10, UBR4, ETF1, RHOB, RABL6, MOB1B, CELF2, HDLBP, NCOR1, MAP1B, YARS1, TNFAIP3,
CNOT4, CCNG1, PDPK1, IRF2BP2, DR1, LIMK1, MXI1, MAGT1, MRPL10, RB1, MAPK1, PAFAH1B1, UBAP2L, FAM221A, SEPTIN2, SERPINE1, SEMA6D, MSMO1, GCH1, YDJC, NABP1, CENPP, EFCAB14, SPRY4, MYO19,
CLIP4, PHACTR2, DNMT1, CMTM3, USP34, GAN, SBNO1, ATL3, CDK2AP2, COL4A2, PNP, LY75, NCS1, CENPF, CRY2, UBE3C, MLXIP, CENPB, PRKAB2, AKT3, TRIP10, SOCS5, DUSP18, SLC25A5, ANXA2,
MT-ATP6, CCND1, RND3, NAP1L1, SMAD2, CDK4, RPS27A, CTNNA1, BTG3, NF1, CEP170B, TBC1D20, FEM1C, DAB2, RETREG3, FXR2, PSMB6, TGFBR2, CCND2, NBL1, ERLIN1, WDR6, ITGB3, FAM91A1, CCDC51,
COPS3, ERH, TRPM1, SEC14L1, KMT2B, SEPTIN11, GINS1, NSMAF, GARRE1, IPO9, LAMC1, TNRC6A, ATF7IP, SAMD9L, PSMB3, BAG6, KLF10, RNF125, IGF2R, ACLY, LAMA4, IST1, HYOU1, MAPK6, EP400,
PALLD, EIF3K, PLEKHO2, FKBP4, MRTFA, PRC1, TM9SF3, TSG101
